aspartate degradation II

Organism: Homo sapiens
Source: HumanCyc (Pathway Commons 12) MALATE-ASPARTATE-SHUTTLE-PWY

In this route of aspartate degradation, aspartate is converted to malate as part of the reversible malate-aspartate shuttle. This pathway spans the mitochondrial and cytoplasmic spaces, transferring reducing equivalents across the mitochondrial membrane. It is one of several shuttle mechanisms used to transfer electrons from cytosolic NADH produced by glycolysis into the mitochondrion, because NADH itself cannot cross the inner mitochondrial membrane. Inside the mitochondrion, NADH can be oxidized by the electron transport chain to produce ATP. In the cytosolic reactions of this shuttle shown here, oxaloacetate produced by transamination of aspartate is reduced to malate by electrons from NADH. Malate is transported into the mitochondrial matrix via the malate-α-ketoglutarate carrier. There, malate is oxidized by NAD+ back to oxaloacetate, forming NADH. Mitochondrial oxaloacetate (which also does not readily cross the inner mitochondrial membrane) is transaminated to aspartate, which can be transported back to the cytosol via the glutamate-aspartate carrier. In the cytosol, oxaloacetate is regenerated by transamination of aspartate. Because this shuttle is reversible, electrons from NADH are brought into the mitochondrion when the NADH/NAD+ ratio is higher in the cytosol than in the mitochondrial matrix. The malate-aspartate shuttle yields approximately 3 molecules of ATP per molecule of cytosolic NADH. This shuttle is found in liver, heart and kidney. In another route of aspartate degradation, aspartate is converted to the corresponding keto acid, oxaloacetate (a tca intermediate), by the transamination reaction shown here (see pathway aspartate-deg1-pwy). This reversible reaction also biosynthesizes aspartate (see pathway aspartate biosynthesis). In addition, aspartate is a precursor for many other compounds including lysine, threonine, methionine and NAD+ (see pwy0-781 and pathway aspartate biosynthesis). Aspartate can also be degraded by entering the urea cycle at the point of citrulline, and is ultimately converted to fumarate (see pathway urea cycle).

Steps in order:

Step 1. L-aspartate + 2-oxoglutarate ↔ oxaloacetate + L-glutamate
Aspartate aminotransferase catalyzes the reversible transfer of an amino group to α-ketoglutarate, forming glutamate and oxaloacetate. This enzyme requires pyridoxal 5'-phosphate as a cofactor, which is covalently bound to the ε amino group of a lysyl residue on the enzyme. The reaction occurrs in two stages. The amino group of aspartate is transferred to the enzyme, aminating it and producing the corresponding keto acid, oxaloacetate. The amino group is then transferred to the accepting keto acid α-ketoglutarate, regenerating the enzyme and forming the amino acid product glutamate. The reaction uses a Ping Pong Bi Bi mechanism..
Equation: asp + 2-oxoglutarate <=> glt + oxaloacetate
Location: cytosol
Catalyst: Aspartate aminotransferase, cytoplasmic (GOT1) | aspartate aminotransferase | Putative aspartate aminotransferase, cytoplasmic 2 (GOT1L1) | FABP-1 (GOT2) [mitochondrion] (EC 2.6.1.1)
Evidence (PubMed): 7460273
Leads to: step 2

Step 2. (S)-malate + NAD+ ↔ oxaloacetate + NADH + H+
Equation: (S)-malate + NAD+ <=> NADH + H+ + oxaloacetate
Location: cytosol
Catalyst: cytosolic malate dehydrogenase | malate dehydrogenase subunit (MDH1) | mitochondrial malate dehydrogenase (MDH2) [mitochondrial matrix] (EC 1.1.1.37)
Where:
  cytosolic malate dehydrogenase = complex of 2 malate dehydrogenase subunit (MDH1)
Evidence (PubMed): 6625603, 606506

Members (6): GOT1, GOT1L1, GOT2, MDH1, MDH2, aspartate aminotransferase